EC 1.8.4.1: glutathione--homocystine transhydrogenase

Reaction catalysed:
- L,L-homocystine + 2 glutathione = 2 L-homocysteine + glutathione disulfide
Comments:
- The reactions catalyzed by this enzyme and by others in this subclass may be similar to those catalyzed by EC 2.5.1.18.
Class: Oxidoreductases (EC 1.-.-.-) > Acting on a sulfur group of donors (EC 1.8.-.-) > With a disulfide as acceptor (EC 1.8.4.-)
Rhea reactions: L,L-homocystine + 2 glutathione = 2 L-homocysteine + glutathione disulfide (RHEA:11464)
